Curated chemical-gene interactions, Comparative Toxicogenomics Database
Organism: Rattus norvegicus

Interactions in context:
- the compound binds to and results in decreased activity of NPY1R protein (PMID 31622603)

Effects on cell and tissue processes:
- the compound inhibits the reaction [cyclohexyl carbamic acid 3'-carbamoylbiphenyl-3-yl ester affects social behavior], in Basolateral Nuclear Complex (PMID 31622603)
- the compound inhibits the reaction [cyclohexyl carbamic acid 3'-carbamoylbiphenyl-3-yl ester results in decreased startle response], in Basolateral Nuclear Complex (PMID 31622603)

Compound: BIBO 3304 (MeSH C117416)
